Data on one enzyme class from the literature (BRENDA)
Natural substrates and products in Kitasatospora setae: (2E,6E)-farnesyl diphosphate + H2O -> (+)-corvol ether A + diphosphate [Rabe 2015, Rabe 2016b]
Substrates and products in Kitasatospora setae: (2E,6E)-farnesyl diphosphate + H2O -> (+)-corvol ether A + diphosphate ((+)-corvol ether A i.e. (1R*,4S*,4aR*,7R*,8aR*)-4,7-dimethyl-1-(propan-2-yl)decahydro-1,7-epoxynaphthalene. No activity with geranylgeranyl diphosphate. The enzyme forms (+)-corvol ether B and (+)-corvol ether A in the ratio of 3:1) [Rabe 2015]; incubation of the purified enzyme with geranyl diposphate yields small amounts of several acyclic and cyclic monoterpenes, with linalool as the main product [Rabe 2015, Rabe 2016a]; (2E,6E)-farnesyl diphosphate + H2O -> (+)-corvol ether A + diphosphate ((+)-corvol ether A i.e. (1R*,4S*,4aR*,7R*,8aR*)-4,7-dimethyl-1-(propan-2-yl)decahydro-1,7-epoxynaphthalene. The corvol ether is formed through reprotonation of the neutral intermediate) [Rinkel 2016]; (2E,6E)-farnesyl diphosphate + H2O -> (+)-corvol ether A + diphosphate (no activity with geranylgeranyl diphosphate. The enzyme forms (+)-corvol ether B and (+)-corvol ether A in the ratio of 3:1. Quantum chemical calculations reveal that a sequence of two 1,2-hydride migrations in the cyclisation cascade from (2E,6E)-farnesyl diphosphate to the corvol ethers A and B are energetically more favourable than an alternative pathway through one 1,3-hydride shift. Because these calculations do not give any insights into what extent the relevant intermediate cations in the two hypothetical cyclisation reactions might be stabilised by the terpene cyclase, isotopic labelling experiments are performed. These pointed to the same enzyme mechanism, thus giving evidence for a cyclisation mechanism through two 1,2-hydride shifts; product: (+)-corvol ether B i.e. (1R*,4S*,4aR*,7R*,8aR*)-4,7-dimethyl-1-(propan-2-yl)decahydro-1,7-epoxynaphthalene) [Rabe 2016a]
Cloning in Kitasatospora setae: cloned into pYE-Express, a pET28-derived plasmid that can be used for efficient cloning by homologous recombination in yeast and for heterologous expression of His-tagged recombinant enzymes in Escherichia coli [Rabe 2015]
Application in Kitasatospora setae: analysis (PMAs and EIMS fragmentation mechanisms for the fragment ions of reaction product) [Rabe 2016b]
Natural substrates and products in Kitasatospora setae DSM 43861: (2E,6E)-farnesyl diphosphate + H2O -> (+)-corvol ether A + diphosphate [Rabe 2015, Rabe 2016b]
Substrates and products in Kitasatospora setae DSM 43861: incubation of the purified enzyme with geranyl diposphate yields small amounts of several acyclic and cyclic monoterpenes, with linalool as the main product [Rabe 2015, Rabe 2016a]; (2E,6E)-farnesyl diphosphate + H2O -> (+)-corvol ether A + diphosphate ((+)-corvol ether A i.e. (1R*,4S*,4aR*,7R*,8aR*)-4,7-dimethyl-1-(propan-2-yl)decahydro-1,7-epoxynaphthalene. The corvol ether is formed through reprotonation of the neutral intermediate) [Rinkel 2016]; (2E,6E)-farnesyl diphosphate + H2O -> (+)-corvol ether A + diphosphate (no activity with geranylgeranyl diphosphate. The enzyme forms (+)-corvol ether B and (+)-corvol ether A in the ratio of 3:1. Quantum chemical calculations reveal that a sequence of two 1,2-hydride migrations in the cyclisation cascade from (2E,6E)-farnesyl diphosphate to the corvol ethers A and B are energetically more favourable than an alternative pathway through one 1,3-hydride shift. Because these calculations do not give any insights into what extent the relevant intermediate cations in the two hypothetical cyclisation reactions might be stabilised by the terpene cyclase, isotopic labelling experiments are performed. These pointed to the same enzyme mechanism, thus giving evidence for a cyclisation mechanism through two 1,2-hydride shifts; product: (+)-corvol ether B i.e. (1R*,4S*,4aR*,7R*,8aR*)-4,7-dimethyl-1-(propan-2-yl)decahydro-1,7-epoxynaphthalene) [Rabe 2016a]

Enzyme: EC 4.2.3.171: (+)-corvol ether A synthase.
Protein in Kitasatospora setae: KSE_12950 (E4N7E5) [Rabe 2015, Rinkel 2016, Rabe 2016a]; studied in [Rabe 2016b]
Names used in Kitasatospora setae: KSE_12950 [Rabe 2015, Rinkel 2016]
Protein in Kitasatospora setae DSM 43861: KSE_12950 (E4N7E5) [Rabe 2015, Rinkel 2016, Rabe 2016a]; studied in [Rabe 2016b]

References:
[Rabe 2015] Rabe, P.; Pahirulzaman, K.A.; Dickschat, J.S. Structures and biosynthesis of corvol ethers-sesquiterpenes from the actinomycete Kitasatospora setae (2015), Angew. Chem. Int. Ed. Engl., 54, 6041-6045.
[Rinkel 2016] Rinkel, J.; Rabe, P.; Garbeva, P.; Dickschat, J.S. Lessons from 1,3-hydride shifts in sesquiterpene cyclizations (2016), Angew. Chem. Int. Ed. Engl., 55, 13593-13596.
[Rabe 2016a] Rabe, P.; Janusko, A.; Goldfuss, B.; Dickschat, J.S. Experimental and theoretical studies on corvol ether biosynthesis (2016), Chembiochem, 17, 146-149.
[Rabe 2016b] Rabe, P.; Dickschat, J.S. The EIMS fragmentation mechanisms of the sesquiterpenes corvol ethers A and B, epi-cubebol and isodauc-8-en-11-ol (2016), Beilstein J. Org. Chem., 12, 1380-1394 .